Operon: leucine biosynthesis (PW001880)

Organism: Escherichia coli K-12 MG1655
Source: ECMDB

Proteins
2-isopropylmalate synthase (leuA, b0074, P09151); 3-isopropylmalate dehydratase large subunit (leuC, b0072, P0A6A6); 3-isopropylmalate dehydratase small subunit (leuD, b0071, P30126); 3-isopropylmalate dehydrogenase (leuB, b0073, P30125); DNA-directed RNA polymerase subunit alpha (rpoA, b3295, P0A7Z4); DNA-directed RNA polymerase subunit beta (rpoB, b3987, P0A8V2); DNA-directed RNA polymerase subunit beta' (rpoC, b3988, P0A8T7)